Drug: Drocinonide (USAN/INN)
KEGG drug D03910

## Properties
Formula: C24H35FO6
Exact mass: 438.2418
Mol weight: 438.53

## Efficacy
Anti-inflammatory

## Cross-references
CAS: 2355-59-1
PubChem: 47205901
LigandBox: D03910
NIKKAJI: J17.486F
